Oxidation and antagonism of reduced glutathione leading to mortality via acute renal failure
Adverse outcome pathway 413, AOP-Wiki. Short name: Oxidation of Reduced Glutathione Leading to Mortality

Abstract:
We are assiduously exploring mechanisms of toxicity of uranium to fish species in the context of uranium mining via an adverse outcome pathway (AOP). We have created an AOP that addresses the toxicity of aqueous concentrations of uranium. Our molecular initiating event is the oxidation of reduced glutathione, which occurs in the presence of reactive oxygen species (ROS) inducing materials such as uranium. Reduced glutathione is an antioxidant that helps cellular redox homeostasis. This oxidation prevents anti-oxidant function. The following key event - increase in ROS, is a result of both uranium promoting ROS and oxidizing glutathione, to perpetrate oxidative stress. An increase in ROS leaves major macromolecules such as DNA, proteins and membrane phospholipids susceptible to damage. Although there are multiple effects as a result of an increase in ROS, an AOP calls for one specific path. Thus, our following key event is lipid peroxidation, as it is widely observed in uranium-fish toxicity studies. Consequently, the increase in ROS is being investigated for its ability to damage lipids in the cell membranes, more specifically in the kidney for this AOP. Accordingly, our adverse outcome is the development of acute renal failure in fish species. This would be of regulatory significance as renal damage is an endpoint of concern to environmentalists and researchers in this field, as it is likely to lead to population decline.

Events in order:
1. Molecular initiating event: Oxidation, Glutathione (To be considered with MIE) [molecular level]
2. Key event: Increase, Reactive oxygen species [cellular level]
3. Key event: Increase, Lipid peroxidation [molecular level]
4. Key event: Increase, Necrosis [tissue level]
5. Key event: Increased, Kidney Failure [population level]
6. Adverse outcome: Increased Mortality [population level]

Causal links:
- Oxidation, Glutathione (To be considered with MIE) -> Increase, Reactive oxygen species (adjacent, evidence moderate, quantitative understanding moderate)
- Increase, Reactive oxygen species -> Increase, Lipid peroxidation (adjacent, evidence high, quantitative understanding moderate)
- Increase, Lipid peroxidation -> Increase, Necrosis (adjacent, evidence moderate, quantitative understanding moderate)
- Increase, Necrosis -> Increased, Kidney Failure (adjacent, evidence moderate, quantitative understanding moderate)
- Increased, Kidney Failure -> Increased Mortality (adjacent, evidence high, quantitative understanding high)

Prototypical stressors: Uranium (CAS 7440-61-1); Arsenic (CAS 7440-38-2); Bis(2,4,6-trimethylphenyl)-lambda~2~-germane--selenium (1/1) (CAS 115385-04-1)

Taxa (evidence): fish (high), mice (moderate)
Life stages: All life stages (moderate)
Sex: Unspecific (high)

Background:
The biology and chemistry of uranium effluent and its effects have been well explored, especially within fish species(Cooley et al. 2000; Kelly and Janz 2009; Goulet et al. 2011; Ma et al. 2020), however it has not been clearly presented.

Regulatory relevance (Increased Mortality):
Increased mortality is one of the most common regulatory assessment endpoints, along with reduced growth and reduced reproduction.

Overall assessment:
The overall assesment renders this AOP: Oxidation and antagonism of reduced glutathione leading to population decline via acute renal failure, moderately plausible and applicable. The domain of applicability applies to all organisms able to experience lipid peroxidation and/or kidney failure. Key events are deemed essential, as there are likely events between events that are not accounted for or as of the same importance.

Domain of applicability:
This AOP is applicable to all life stages and all organisms that produce reactive oxygen species and/or experience lipid peroxidation, and/or experience kidney failure, unless otherwise stated. It is important to note that there is evidence for this AOP primarily in fish studies, however there is no indication that this AOP would not be applicable to other species or life stages. Biological plausibility is high, as much of this AOP is dependant on studies observing uranium toxicity in fish species. There is moderate emperical support, as there are studies available on these KER's but there is a lack of information on dose-response relationships in this AOP. Overall, this AOP should be considered for regulatory significance, especially for fish species exposed to uranium (possible from uranium milling effluent) because this AOP has been observed from these studies.

Essentiality of the key events:
Support for Essentiality of KEs | Defining Question Are downstream KEs and/or the AO prevented if an upstream KE is blocked? | High (Strong) | Moderate | Low (Weak)
Direct evidence from specifically designed experimental studies illustrating essentiality for at least one of the important KEs (e.g. stop/reversibility studies, antagonism, knock out models, etc.) | Indirect evidence that sufficient modification of an expected modulating factor attenuates or augments a KE leading to increase in KE down or AO | No or contradictory experimental evidence of the essentiality of any of the KEs
Oxidation, Glutathione (MIE) | High | Binding to redued glutathione converts reduced glutathione to oxidized glutathione. In ordinary situations, oxidized glutathione is able to again be reduced (via glutathione reductase), however when this process is irreguarly disrupted, it can cause oxidative stress manifestations. (Pizzorno 2014; Kalinina et al. 2014) It has been shown that low dose exposure to uranium had significantly higher oxidized glutathione compared to reduced glutathione in exposed fish (Kelly and Janz 2009). Genes that play a role in glutathione homeostasis are upregulated as a response to an imbalance in oxidized and reduced glutathione, indicating preturbation (Lerebours et al. 2009; Barillet et al. 2011; Song et al. 2012.)
Increase, ROS Increase, Lipid Peroxidation | High | Lipid peroxidation if often used as a measure of an increase in reactive oxygen species (ROS) In a study observing juvenile northern pike, an increase in lipid peroxidation that was attributed to an increase in ROS, in the kidneys of those fish exposed to uranium milling effluent tcompared to a control lake (Kelly and Janz 2009). Cooley et al., (2000) also saw an increase in lipid peroxidation attributed to ROS increase as a result of uranium milling effluent. The studies listed above have implied that there is a dose dependancy between an increase in ROS and the manifestation of lipid peroxidation. It is well-accepted that lipid perxidation is a result of imbalanced and increased ROS.
Increase, Necrosis | High | Since necrosis is a common response to trauma, the greater the increase in ROS and oxidative stress, the likelihood for cell death increases (Proskuryakov et al. 2003) - well accepted. Lipid peroxidation is a common liability for necrotic cell death (Kehrer 1993). Hepatocyte necrosis has been observed in fish species as a result of increased lipid peroxidation. Necrosis was dependant on exposure to stressor (Cooley et al. 2000). Rat studies have shown an increase in cellular damage and necrosis as a result of increase in ROS (Ma et al. 2020).
Increase, Kidney Failure | Moderate | It is hypothesized that kidney failure observed in fish species as a result of uranium exposure is a consequence of necrotic lesions commonly seen. Necrotic lesions have been especially observed in the kidney of fish species as a result of exposure to uranium exhibiting the KE's listed above, including in the the proximal and distal convoluted tubes (Kelly and Janz 2009). Necrotic lesions leading to kidney failure is a logical explanation that has been suggested, although research is not prominent. There is no evidence that suggests against this phenomenon.
Increase, Mortality (AO) | High | Kidney failure is an indiciator for mortality. In 2017, 1.2 million people died at the cuase of kidney disease (Persaud, 2020) The detrimental effects outlined above are reason for an impairement for survivability, especially when they are experienced by the organism at higher/worse degrees. Stressors responsible for inducing this AOP (such as uranium) have been observed to decrease egg hatchability and reproductive success, decrease survivability, hinder growth and increase mortality overall (Pyle et al. 2002; Kelly and Janz 2009; Goertzen et al. 2011; Simon et al. 2011).

Weight of evidence:
Biological plausibility.
The biological plausibility for this AOP is overall moderate. It is biologically possible for each step to perpetrate one after the other and for all key events, it is well accepted that one insigates the other. However, the mechanisms and relationships between key events are not fully established or understood. It is assumed that these processes are dynamic and complicated.
Support for Biological Plausibility of KERs | Defining Question | High (Strong) | Moderate | Low (Weak)
Is there a mechanistic (i.e. structural or functional) relationship between KEup and KE down consistent with established biological knowledge? | Extensive understanding of the KER based on extensive previous documentation and broad acceptance. | The KER is plausible based on analogy to accepted biological relationship, but scientific understanding is not completely established. | There is empirical support for a statistical association between KES but the structural or functional relationship between them is not understood.
MIE to KE1 Glutathione Oxidation leads to Increase in ROS | MODERATE | Rationale: The oxidation of reduced glutathione is (at least partially) resposible for the increase in ROS. Reduced glutathione is an anti-oxidant that plays a role in homeostasis of cellular redox and eliminating free radicals/reactive oxygen species (Pizzorno 2014; Kalinina et al. 2014). When a oxidative stressor is able to bind to reduced glutathione, it is inhibited and becomes its oxidized form (oxidized glutathione). Significantly, inhibiting an anti-oxidant would increase ROS. Not only this, an imbalance between reduced and oxidized glutathione itself, is also a reason for increase in ROS and susceptibility to oxidative stress.
KE1 to KE2 Increase in ROS leads to Increase in Lipid Peroxidation | STRONG | Rationale: Oxidative stress is often manifested as lipid peroxidation, thus lipid peroxidation is often used to measure oxidative stress. Lipid peroxidation occurs when reactive oxygen species attack and damage the poly unsaturated fatty acids of cellular and subcellular phospholipid membranes. This can cause structural disorder, and damage important ezymes and proteins (Ayala et al. 2014). Therefore, it was quite obvious how an increase in ROS would increase lipid peroxidation, as there are more reactive species able to attack the double-bond lipid membranes.
KE2 to KE3 Increase in Lipid Peroxidation leads to Increase in Necrosis | MODERATE | Rationale: Necrosis is a common response to trauma to cells. As mentioned, lipid peroxidation can damage the structural integrity and function of phopholipid membranes; a form of trauma (Ayala et al. 2014). An increase in ROS and lipid peroxidation is commonly cited as an instgator of necrotic cell death (Kehrer 1993). Built-up damage from lipid peroxidation can cause cell and/or organ membranes to break and malfunction. Therefor, an increase in necrosis can be expected as a result of an increase in ROS and lipid peroxidation.
KE3 to KE4 Increase in Necrosis leads to Kidney Failure | MODERATE | Rationale: Again, damage to lipid membranes can affects the viability/survivability of cells and organs. Necrosis and cellular damage have been primarily seen in the liver and kidneys when observing fish species exposed to uranium. There is most definitely other manifestations of an increase in necrosis, however for this AOP, kidney failure was chosen. Kidney failure is characterized by both loss of function and integrity (Lameire 2005; Hilton 2011), which can result from an increase in pathological lesions arising via necrosis. It is biologically very plausible for kidney damage to arise (partially) because of necrosis in kidney tissue, however, it is likely that several other factors regarding kidney survivability also play a role to perpetrate significant kidney failure.
KE4 to AO Kidney Failure leads to Increase in Mortality | HIGH | Rationale: Significant kidney failure can lead to death (Cooley et al. 2000). This has been seen in humans, and many other species. It is well accepted. It is likely that kidney failure may not be the only reason for mortality from this pathway, however it is positive that the drecreased function of the kidney plays a role in survivability. Therefore, it is logical to hypothesize that kindey failure can lead to death in this AOP.
Empirical Support
The empirical support available for this AOP is moderate. Clear evidence between dose response relationships is not present. However, there are several in-vivo and in-vitro experiments showing these key events respectively causing each other. Only one stressor, uranium, is considered for the empirical support.
Empirical support for KERs | Defining Question Does the empirical evidence support that a change in the KEup leads to an appropriate change in the KE down? Does KEup occur at lower doses and earlier time points than KE down and is the incidence of KEup higher than that for KE down? Are inconsistencies in empirical support cross taxa, species and stressors that don’t align with expected pattern of hypothesized AOP? | High (Strong) | Moderate | Low(Weak)
Multiple studies showing dependent change in both exposure to a wide range of specific stressors (extensive evidence for temporal, dose-response and incidence concordance) and no or few critical data gaps or conflicting data. | Demonstrated dependent change in both events following exposure to a small number of specific stressors and some evidence inconsistent with expected pattern that can be explained by factors such as experimental design, technical considerations, differences among laboratories, etc. | Limited or no studies reporting dependent change in both events following exposure to a specific stressor (ie endpoints never measured in the same study or not at all); and/or significant inconsistencies in empirical support across taxa and species that don’t align with expected pattern for hypothesized AOP
MIE to KE1 Glutathione Oxidationleads to Increase in ROS | MODERATE | Rationale: Kelly and Janz (2009) demonstrated that low exposure of uranium had significantly increased oxidized glutathione overall and compared to reduced glutathione. Uranium exposure has also shown an increase in genes playing a role in glutathione homeostasis (Lerebours et al. 2009; Barillet et al. 2011; Song et al. 2012.).
KE1 to KE2 Increase in ROS leads to Increase in Lipid Peroxidation | MODERATE | Rationale: An increase in ROS was determined as the cause of significant lipid peroxidation in juvenile northern pike inhabiting lakes downstream of uranium milling facilities, compared to a control (Kelly and Janz 2009).
KE2 to KE3 Increase in Lipid Peroxidation leads to Increase in Necrosis | MODERATE | Rationale: In whitefish exposed to uranium via diet, damaged lesions were observed the most in the liver where necrotic cell death was also highly observed. This necrotic cell death was accredited to oxidative stress and an increase in lipid peroxidation. The authors also suggested that the increase in necrosis was dose-dependant on uranium exposure (Cooley et al. 2000).
KE3 to KE4 Increase in Necrosis leads to Kidney Failure | LOW | Rationale: lesions have been especially observed in the kidney of fish species as a result of exposure to uranium exhibiting the KE's listed above, including in the the proximal and distal convoluted tubes (Kelly and Janz 2009). There is no/little quantitative analysis confirming this KER. However, no evidence suggests against necrotic lesions instigating kidney damage or failure. It is biologically plausible and thus appropriate.
KE4 to AO Kidney Failure leads to Increase in Mortality | HIGH | Rationale: Stressors responsible for inducing this AOP (such as uranium) have been observed to decrease egg hatchability and reproductive success, decrease survivability, hinder growth and increase mortality overall (Pyle et al. 2002; Kelly and Janz 2009; Goertzen et al. 2011; Simon et al. 2011). There is little quantitative data available for direct evidence showing that kidney failure will lead to mortality, however it is widely accepted that severe cases have high probability of death. Again, there are additional manifestations of uranium toxicity (not outlined in this AOP) that can contribute to death. It is therefore, very difficult to measure and conclude the "dose"-response relationship between these key events ie. how much kidney failure causes mortality. Though, because this phenomenon is widely accepted (in it's inconclusive form), we suggest the emperical support is high.
Uncertainties and Inconsistencies
There are a few uncertainties for consideration:
- The increase in reactive oxygen species could be the molecular initiating event - while this is true and an increase is ROS is a major contributor and key event to this AOP, proceeding is the event of oxidation of glutathione. The increase is ROS is at least partially due to the oxidation of glutathione but is also be at the cause of other events not mentioned in this AOP. ROS production occurs in multiple ways and is quite complex, however the oxidation of glutathione was pertinent when looking at fish species in which this AOP was based.
- At high concentrations of the stressor, it may be expected that reduced glutathione is found at a higher concentration in exposed subjects compared to a control (Kelly and Janz 2009). This is confusing at first, but may be appropriate. Because there is an increase in ROS, a feedback loop exists where the increase in ROS causes an increase in production of reduced glutathione to combat the increased ROS production. There is still oxidation of glutathione occuring, however, an increase in reduced glutathione may also be an indicator or an increase in ROS. At low concentrations, the expected result can be seen where there is a decrease in reduced glutathione or increase in oxidized glutathione compared to a control (Song et al. 2012). Theoretically, in propagating this AOP, oxidized glutathione should typically be in a higher ratio compared to reduced glutathione. Yet, these processes are quite complex and also may very from species to species or organism to organism. They key indicator is an imabalance in the anti-oxidant mechanisms existing with (reduced/oxidized) glutathione.
Acknowledging these inconcistencies is important to understand the decisions made in this AOP. Although these inconcistencies are present, they do not hinder the validity of the AOP in its biological plausibility or empirical analsysis. Please take these notes into consideration when evaluating the AOP.

Known modulating factors:
Modulating Factor (MF) | Influence or Outcome | KER(s) involved
| |

Quantitative considerations:
The WOE analysis indicates that many KEs and KERs lack some experimental evidence, especially that showing that without one KE, the following KE will be affected or non-existent. However, the overall analysis supports the AOP. Because there is a lack of experimentation on dose-response relationships within this AOP, we propose that it is a qualitative AOP. This is appropritate because the overall pathway is partially based on several studies observing uranium toxicity in fish species. This provides strong evidence and biological plausability in the development of this AOP. There is a large degree of biological plausibility as many of these phenomenons are widly accepted and are logically presented in regards to the sequence of key events. The lack of specific experimental data and uncertainty in quantitative experimentation is difficult for this AOP, as many factors can simultaneously cause key events (such as an increase in ROS or kidney failure). Especially when regarding fish studies, there are several external factors to consider in the environment that may affect these key events. To some degree, many studies have assumed the relationship between exposure and toxic response is dose dependant, however it is yet to be quantified and accepted. In-vitro studies may provide more insight on the dose-response relationship between the stressor and key events, thus providing a better quantitative understanding. A future need for this AOP is a vigorous and thorough experiment model system to evaluate dose-response relationships, conentration-response relationships and exposure-effect relationships within the framework of this AOP.

Potential applications:
The establishment of this AOP will allow for the understanding of uranium toxicity to fish species and predictive toxicology with stressors inducing glutathione oxidation. This may especially play a part in understanding the environmental toxicity of heavy metals. It is possible to expand this AOP and explore tritium as another toxic metal that is potentially of threat to fish species. With the prospective overlap of key events between the two stressors, this connection may be the beginning of an AOP web.

References:
Ayala A, Muñoz MF, Argüelles S. 2014. Lipid Peroxidation: Production, Metabolism, and Signaling Mechanisms of Malondialdehyde and 4-Hydroxy-2-Nonenal. Oxid Med Cell Longev. 2014:360438. https://doi.org/10.1155/2014/360438
Barillet S, Adam-Guillermin C, Palluel O, Porcher J-M, Devaux A. 2011. Uranium bioaccumulation and biological disorders induced in zebrafish (Danio rerio) after a depleted uranium waterborne exposure. Environ Pollut. 159(2):495–502. https://doi.org/10.1016/j.envpol.2010.10.013
Cooley HM, Evans RE, Klaverkamp JF. 2000. Toxicology of dietary uranium in lake whitefish (Coregonus clupeaformis). Aquatic Toxicology. 48(4):495–515. https://doi.org/10.1016/S0166-445X(99)00057-0
Cooley HM, Klaverkamp JF. 2000. Accumulation and distribution of dietary uranium in lake whitefish (Coregonus clupeaformis). Aquatic Toxicology. 48(4):477–494. https://doi.org/10.1016/S0166-445X(99)00058-2
Goertzen MM, Driessnack MK, Janz DM, Weber LP. 2011. Swimming performance and energy homeostasis in juvenile laboratory raised fathead minnow (Pimephales promelas) exposed to uranium mill effluent. Comparative Biochemistry and Physiology Part C: Toxicology & Pharmacology. 154(4):420–426. https://doi.org/10.1016/j.cbpc.2011.07.012
Goulet RR, Fortin C, J. Spry D. 2011. Fish Physiology: Homeostasis and Toxicology of Non-Essential Metals. [place unknown]: Academic Press.
Hilton R. 2011. Defining acute renal failure. CMAJ. 183(10):1167–1169. https://doi.org/10.1503/cmaj.081170
Kalinina EV, Chernov NN, Novichkova MD. 2014. Role of glutathione, glutathione transferase, and glutaredoxin in regulation of redox-dependent processes. Biochemistry (Mosc). 79(13):1562–1583. https://doi.org/10.1134/S0006297914130082
Kehrer JP. 1993. Free radicals as mediators of tissue injury and disease. Crit Rev Toxicol. 23(1):21–48. https://doi.org/10.3109/10408449309104073
Kelly JM, Janz DM. 2009. Assessment of oxidative stress and histopathology in juvenile northern pike (Esox lucius) inhabiting lakes downstream of a uranium mill. Aquatic Toxicology. 92(4):240–249. https://doi.org/10.1016/j.aquatox.2009.02.007
Lameire N. 2005. The Pathophysiology of Acute Renal Failure. Critical Care Clinics. 21(2):197–210. https://doi.org/10.1016/j.ccc.2005.01.001
Lerebours A, Gonzalez P, Adam C, Camilleri V, Bourdineaud J-P, Garnier-Laplace J. 2009. Comparative analysis of gene expression in brain, liver, skeletal muscles, and gills of zebrafish (Danio rerio) exposed to environmentally relevant waterborne uranium concentrations. Environmental Toxicology and Chemistry. 28(6):1271–1278. https://doi.org/10.1897/08-357.1
Ma M, Wang R, Xu L, Xu M, Liu S. 2020. Emerging health risks and underlying toxicological mechanisms of uranium contamination: Lessons from the past two decades. Environment International. 145:106107. https://doi.org/10.1016/j.envint.2020.106107
Pizzorno J. 2014. Glutathione! Integr Med (Encinitas). 13(1):8–12.
Proskuryakov SY a, Konoplyannikov AG, Gabai VL. 2003. Necrosis: a specific form of programmed cell death? Experimental Cell Research. 283(1):1–16. https://doi.org/10.1016/S0014-4827(02)00027-7
Pyle GG, Swanson SM, Lehmkuhl DM. 2002. Toxicity of uranium mine receiving waters to early life stage fathead minnows (Pimephales promelas) in the laboratory. Environmental Pollution. 116(2):243–255. https://doi.org/10.1016/S0269-7491(01)00130-0
Simon O, Mottin E, Geffroy B, Hinton T. 2011. Effects of dietary uranium on reproductive endpoints—fecundity, survival, reproductive success—of the fish Danio rerio. Environmental Toxicology and Chemistry. 30(1):220–225. https://doi.org/10.1002/etc.381
Song Y, Salbu B, Heier LS, Teien H-C, Lind O-C, Oughton D, Petersen K, Rosseland BO, Skipperud L, Tollefsen KE. 2012. Early stress responses in Atlantic salmon (Salmo salar) exposed to environmentally relevant concentrations of uranium. Aquatic Toxicology. 112–113:62–71. https://doi.org/10.1016/j.aquatox.2012.01.019
Song Y, Salbu B, Teien H-C, Sørlie Heier L, Olav Rosseland B, Høgåsen T, Erik Tollefsen K. 2014. Hepatic transcriptomic profiling reveals early toxicological mechanisms of uranium in Atlantic salmon (Salmo salar). BMC Genomics. 15(1):694. https://doi.org/10.1186/1471-2164-15-694